xylan degradation locus of Prevotella sp. PROD (PUL0619)
========================================================

Experimentally studied polysaccharide utilization locus (dbCAN-PUL).
Substrate: xylan
Direction: degradation
Organism: Prevotella sp. PROD
Genome: JABKKE010000013.1, 76512-87027
Loci: HPS55_08870-HPS55_08890
Evidence: RNA-Seq
PMID: 33113351
CAZyme families: GH35
Paper: Distinct Polysaccharide Utilization Determines Interspecies Competition between Intestinal Prevotella spp. 33113351, Cell Host Microbe. 2020 Dec 9;28(6):838-852.e6. doi: 10.1016/j.chom.2020.09.012. Epub 2020 Oct 27.

Prevotella spp. are a dominant bacterial genus within the human gut. Multiple Prevotella spp. co-exist in some individuals, particularly those consuming plant-based diets. Additionally, Prevotella spp. exhibit variability in the utilization of diverse complex carbohydrates. To investigate the relationship between Prevotella competition and diet, we isolated Prevotella species from the mouse gut, analyzed their genomes and transcriptomes in vivo, and performed competition experiments between species in mice. Diverse dominant Prevotella species compete for similar metabolic niches in vivo, which is linked to the upregulation of specific polysaccharide utilization loci (PULs). Complex plant-derived polysaccharides are required for Prevotella spp. expansion, with arabinoxylans having a prominent impact on species abundance. The most dominant Prevotella species encodes a specific tandem-repeat trsusC/D PUL that enables arabinoxylan utilization and is conserved in human Prevotella copri strains, particularly among those consuming a vegan diet. These findings suggest that efficient (arabino)xylan-utilization is a factor contributing to Prevotella dominance.

Genes in order:

HPS55_08870, 1-3258 (+): transporter, TC 1.B.14.6.1
HPS55_08875, 3290-4924 (+): RagB/SusD family nutrient uptake outer membrane protein
HPS55_08880, 4955-6817 (+): hypothetical protein
HPS55_08885, 6986-7807 (+): hypothetical protein
HPS55_08890, 8114-10516 (+): CAZyme, GH35